A KEGG ortholog group

Pathways:
  Neuroactive ligand-receptor interaction (map04080)

Functional classification:
  KEGG Orthology (KO) > Brite Hierarchies > Protein families: signaling and cellular processes > G protein-coupled receptors
  G protein-coupled receptors > Rhodopsin family > Biogenic amine > Acetylcholine (muscarinic)

This ortholog is muscarinic acetylcholine receptor.
KEGG ortholog K04134
Symbol: CHRMN

Genes in model organisms:
  Drosophila melanogaster (fruit fly): mAChR-C

Cross-references:
  GO: 0016907

References:
  Xia RY et al. A new family of insect muscarinic acetylcholine receptors. Insect Mol Biol 25:362-9 (2016) doi:10.1111/imb.12229
